Atg4c (MGI:MGI:2651854)
Organism: Mus musculus
Type: Gene Ontology causal activity model

Annotated activities:
- Atg4c has cysteine-type peptidase activity [PMID 12446702]